SERPINF2: pathway-derived functional interactions
Reactome functional interaction network. Organism: Homo sapiens.

SERPINF2 acts on [catalysis, same complex, shared input] PLG.
SERPINF2 is acted on by [expression control] CCNT2, EGR1, FOXA1, FOXA2, GABPA, GATA2, JUND, MAX, NR2C2, REST, SPI1, TAL1, YY1.